Pathway figure: Human biosynthetic pathway for trace amines and catecholamines
Paper: Insights into S-adenosyl-l-methionine (SAM)-dependent methyltransferase related diseases and genetic polymorphisms. Jiaojiao Li, et al. Mutat Res Rev Mutat Res. ;788:108396-108396. PMC8847900, F2
Candidate Homo sapiens genes, from OCR of the figure and alias matching: COMT, PNMT, DBH

Caption: L-Phenylalanine is converted into l-tyrosine by the enzyme AAAH (aromatic amino acid hydroxylases). l-Tyrosine is converted into l-DOPA (l-dihydroxyphenylalanine) by the enzyme AAAH. l-DOPA is catalyzed to dopamine by the enzyme aromatic l-amino acid decarboxylase (AADC). Dopamine itself is also used as a precursor in the synthesis of the neuro-transmitters, norepinephrine and epinephrine. Dopamine is converted into norepinephrine by the enzyme dopamine β-hydroxylase (DBH) and inactivated by COMT Norepinephrine is converted into epinephrine by the enzyme PNMT with SAM as the cofactor. Epinephrine and norepinephrine are inactivated by COMT. [,,].
